Organism: Homo sapiens
Category: Drug Action

## Compounds and other labels in the diagram
Clotiazepam

Pathway: Clotiazepam Drug Metabolism Action Pathway (PW145444)